N-(4-chlorophenyl)-1-((3-(furan-2-yl)phenyl)carbonyl)piperidine-3-carboxamide
Homo sapiens, Comparative Toxicogenomics Database, MeSH C000589288

N-(4-chlorophenyl)-1-((3-(furan-2-yl)phenyl)carbonyl)piperidine-3-carboxamide results in decreased expression of mRNA:
- ACTA2, CCN2, COL1A2 (PMID 24706986)

N-(4-chlorophenyl)-1-((3-(furan-2-yl)phenyl)carbonyl)piperidine-3-carboxamide results in decreased expression of protein:
- ACTA2 (PMID 24706986)

Interactions in context:
- N-(4-chlorophenyl)-1-((3-(furan-2-yl)phenyl)carbonyl)piperidine-3-carboxamide inhibits the reaction [TGFB1 protein results in increased expression of ACTA2 protein] (PMID 24706986)

Effects on cell and tissue processes:
- N-(4-chlorophenyl)-1-((3-(furan-2-yl)phenyl)carbonyl)piperidine-3-carboxamide results in decreased cell population proliferation, in Dermis, Fibroblasts, Cells, Cultured (PMID 24706986)
